Protein lipoylation via endogenous pathway in Orientia tsutsugamushi (strain Boryong) (Rickettsia tsutsugamushi)

Class: Protein modification

Sub-pathway: protein N(6)-(lipoyl)lysine from octanoyl-[acyl-carrier-protein]
Step 1 of 2: Octanoyltransferase, gene lipB (OTBS_1527), UniProt A5CEL3, EC 2.3.1.181
  octanoyl-[ACP] + L-lysyl-[protein] = N(6)-octanoyl-L-lysyl-[protein] + holo-[ACP] + H(+) [RHEA:17665]
  Location: Cytoplasm
  Function: Catalyzes the transfer of endogenously produced octanoic acid from octanoyl-acyl-carrier-protein onto the lipoyl domains of lipoate-dependent enzymes. Lipoyl-ACP can also act as a substrate although octanoyl-ACP is likely to be the physiological substrate.
  Evidence for the pathway: by sequence model
Step 2 of 2: Lipoyl synthase, gene lipA (OTBS_0390), UniProt A5CCM4, EC 2.8.1.8
  [[Fe-S] cluster scaffold protein carrying a second [4Fe-4S](2+) cluster] + N(6)-octanoyl-L-lysyl-[protein] + 2 oxidized [2Fe-2S]-[ferredoxin] + 2 S-adenosyl-L-methionine + 4 H(+) = [[Fe-S] cluster scaffold protein] + N(6)-[(R)-dihydrolipoyl]-L-lysyl-[protein] + 4 Fe(3+) + 2 hydrogen sulfide + 2 5'-deoxyadenosine + 2 L-methionine + 2 reduced [2Fe-2S]-[ferredoxin] [RHEA:16585]
  Cofactors: [4Fe-4S] cluster
  Location: Cytoplasm
  Evidence for the pathway: by sequence model
